BRG1-SIN3A complex

Organism: Homo sapiens

Subunits
Actin-like protein 6A (ACTL6A, UniProt O96019). Involved in transcriptional activation and repression of select genes by chromatin remodeling (alteration of DNA-nucleosome topology). Required for maximal ATPase activity of SMARCA4/BRG1/BAF190A and for association of the SMARCA4/BRG1/BAF190A containing remodeling complex BAF with chromatin/nuclear matrix. Belongs to the neural progenitors-specific chromatin remodeling complex (npBAF complex) and is required for the proliferation of neural progenitors. During neural development a switch from a stem/progenitor to a post-mitotic chromatin remodeling mechanism occurs as neurons exit the cell cycle and become committed to their adult state. The transition from proliferating neural stem/progenitor cells to post-mitotic neurons requires a switch in subunit composition of the npBAF and nBAF complexes. As neural progenitors exit mitosis and differentiate into neurons, npBAF complexes which contain ACTL6A/BAF53A and PHF10/BAF45A, are exchanged for homologous alternative ACTL6B/BAF53B and DPF1/BAF45B or DPF3/BAF45C subunits in neuron-specific complexes (nBAF). The npBAF complex is essential for the self-renewal/proliferative capacity of the multipotent neural stem cells. The nBAF complex along with CREST plays a role regulating the activity of genes essential for dendrite growth (By similarity). Component of the NuA4 histone acetyltransferase (HAT) complex which is involved in transcriptional activation of select genes principally by acetylation of nucleosomal histones H4 and H2A. This modification may both alter nucleosome - DNA interactions and promote interaction of the modified histones with other proteins which positively regulate transcription. This complex may be required for the activation of transcriptional programs associated with oncogene and proto-oncogene mediated growth induction, tumor suppressor mediated growth arrest and replicative senescence, apoptosis, and DNA repair. NuA4 may also play a direct role in DNA repair when recruited to sites of DNA damage. Putative core component of the chromatin remodeling INO80 complex which is involved in transcriptional regulation, DNA replication and probably DNA repair.
AT-rich interactive domain-containing protein 1A (ARID1A, UniProt O14497). Involved in transcriptional activation and repression of select genes by chromatin remodeling (alteration of DNA-nucleosome topology). Binds DNA non-specifically. Belongs to the neural progenitors-specific chromatin remodeling complex (npBAF complex) and the neuron-specific chromatin remodeling complex (nBAF complex). During neural development a switch from a stem/progenitor to a post-mitotic chromatin remodeling mechanism occurs as neurons exit the cell cycle and become committed to their adult state. The transition from proliferating neural stem/progenitor cells to post-mitotic neurons requires a switch in subunit composition of the npBAF and nBAF complexes. As neural progenitors exit mitosis and differentiate into neurons, npBAF complexes which contain ACTL6A/BAF53A and PHF10/BAF45A, are exchanged for homologous alternative ACTL6B/BAF53B and DPF1/BAF45B or DPF3/BAF45C subunits in neuron-specific complexes (nBAF). The npBAF complex is essential for the self-renewal/proliferative capacity of the multipotent neural stem cells. The nBAF complex along with CREST plays a role regulating the activity of genes essential for dendrite growth (By similarity).
Histone deacetylase 2 (HDAC2, UniProt Q92769), EC 3.5.1.98. Forms transcriptional repressor complexes by associating with MAD, SIN3, YY1 and N-COR. Interacts in the late S-phase of DNA-replication with DNMT1 in the other transcriptional repressor complex composed of DNMT1, DMAP1, PCNA, CAF1. Deacetylates TSHZ3 and regulates its transcriptional repressor activity
Protein arginine N-methyltransferase 5 (PRMT5, UniProt O14744), EC 2.1.1.-; 2.1.1.125. Arginine methyltransferase that can both catalyze the formation of omega-N monomethylarginine (MMA) and symmetrical dimethylarginine (sDMA), with a preference for the formation of MMA. Specifically mediates the symmetrical dimethylation of arginine residues in the small nuclear ribonucleoproteins Sm D1 (SNRPD1) and Sm D3 (SNRPD3); such methylation being required for the assembly and biogenesis of snRNP core particles. Methylates SUPT5H. Mono- and dimethylates arginine residues of myelin basic protein (MBP) in vitro. Plays a role in the assembly of snRNP core particles. May play a role in cytokine-activated transduction pathways. Negatively regulates cyclin E1 promoter activity and cellular proliferation. May regulate the SUPT5H transcriptional elongation properties. May be part of a pathway that is connected to a chloride current, possibly through cytoskeletal rearrangement. Methylates histone H2A and H4 'Arg-3' during germ cell development. Methylates histone H3 'Arg-8', which may repress transcription. Methylates the Piwi proteins (PIWIL1, PIWIL2 and PIWIL4), methylation of Piwi proteins being required for the interaction with Tudor domain-containing proteins and subsequent localization to the meiotic nuage. Methylates RPS10. Attenuates EGF signaling through the MAPK1/MAPK3 pathway acting at 2 levels. First, monomethylates EGFR; this enhances EGFR 'Tyr-1197' phosphorylation and PTPN6 recruitment, eventually leading to reduced SOS1 phosphorylation. Second, methylates RAF1 and probably BRAF, hence destabilizing these 2 signaling proteins and reducing their catalytic activity. Required for induction of E-selectin and VCAM-1, on the endothelial cells surface at sites of inflammation. Methylates HOXA9. Methylates and regulates SRGAP2 which is involved in cell migration and differentiation.
Histone-binding protein RBBP4 (RBBP4, UniProt Q09028). Core histone-binding subunit that may target chromatin assembly factors, chromatin remodeling factors and histone deacetylases to their histone substrates in a manner that is regulated by nucleosomal DNA. Component of several complexes which regulate chromatin metabolism. These include the chromatin assembly factor 1 (CAF-1) complex, which is required for chromatin assembly following DNA replication and DNA repair; the core histone deacetylase (HDAC) complex, which promotes histone deacetylation and consequent transcriptional repression; the nucleosome remodeling and histone deacetylase complex (the NuRD complex), which promotes transcriptional repression by histone deacetylation and nucleosome remodeling; the PRC2/EED-EZH2 complex, which promotes repression of homeotic genes during development; and the NURF (nucleosome remodeling factor) complex.
Paired amphipathic helix protein Sin3a (SIN3A, UniProt Q96ST3). Acts as a transcriptional repressor. Corepressor for REST. Interacts with MXI1 to repress MYC responsive genes and antagonize MYC oncogenic activities. Also interacts with MXD1-MAX heterodimers to repress transcription by tethering SIN3A to DNA. Acts cooperatively with OGT to repress transcription in parallel with histone deacetylation. Involved in he control of the circadian rhythms. Required for the transcriptional repression of circadian target genes, such as PER1, mediated by the large PER complex through histone deacetylation.
Transcription activator BRG1 (SMARCA4, UniProt P51532), EC 3.6.4.-. Transcriptional coactivator cooperating with nuclear hormone receptors to potentiate transcriptional activation. Component of the CREST-BRG1 complex, a multiprotein complex that regulates promoter activation by orchestrating a calcium-dependent release of a repressor complex and a recruitment of an activator complex. In resting neurons, transcription of the c-FOS promoter is inhibited by BRG1-dependent recruitment of a phospho-RB1-HDAC repressor complex. Upon calcium influx, RB1 is dephosphorylated by calcineurin, which leads to release of the repressor complex. At the same time, there is increased recruitment of CREBBP to the promoter by a CREST-dependent mechanism, which leads to transcriptional activation. The CREST-BRG1 complex also binds to the NR2B promoter, and activity-dependent induction of NR2B expression involves a release of HDAC1 and recruitment of CREBBP. Belongs to the neural progenitors-specific chromatin remodeling complex (npBAF complex) and the neuron-specific chromatin remodeling complex (nBAF complex). During neural development a switch from a stem/progenitor to a post-mitotic chromatin remodeling mechanism occurs as neurons exit the cell cycle and become committed to their adult state. The transition from proliferating neural stem/progenitor cells to post-mitotic neurons requires a switch in subunit composition of the npBAF and nBAF complexes. As neural progenitors exit mitosis and differentiate into neurons, npBAF complexes which contain ACTL6A/BAF53A and PHF10/BAF45A, are exchanged for homologous alternative ACTL6B/BAF53B and DPF1/BAF45B or DPF3/BAF45C subunits in neuron-specific complexes (nBAF). The npBAF complex is essential for the self-renewal/proliferative capacity of the multipotent neural stem cells. The nBAF complex along with CREST plays a role regulating the activity of genes essential for dendrite growth. SMARCA4/BAF190A may promote neural stem cell self-renewal/proliferation by enhancing Notch-dependent proliferative signals, while concurrently making the neural stem cell insensitive to SHH-dependent differentiating cues (By similarity). Acts as a corepressor of ZEB1 to regulate E-cadherin transcription and is required for induction of epithelial-mesenchymal transition (EMT) by ZEB1.
SWI/SNF-related matrix-associated actin-dependent regulator of chromatin subfamily B member 1 (SMARCB1, UniProt Q12824). Core component of the BAF (hSWI/SNF) complex. This ATP-dependent chromatin-remodeling complex plays important roles in cell proliferation and differentiation, in cellular antiviral activities and inhibition of tumor formation. The BAF complex is able to create a stable, altered form of chromatin that constrains fewer negative supercoils than normal. This change in supercoiling would be due to the conversion of up to one-half of the nucleosomes on polynucleosomal arrays into asymmetric structures, termed altosomes, each composed of 2 histones octamers. Stimulates in vitro the remodeling activity of SMARCA4/BRG1/BAF190A. Involved in activation of CSF1 promoter. Belongs to the neural progenitors-specific chromatin remodeling complex (npBAF complex) and the neuron-specific chromatin remodeling complex (nBAF complex). During neural development a switch from a stem/progenitor to a post-mitotic chromatin remodeling mechanism occurs as neurons exit the cell cycle and become committed to their adult state. The transition from proliferating neural stem/progenitor cells to post-mitotic neurons requires a switch in subunit composition of the npBAF and nBAF complexes. As neural progenitors exit mitosis and differentiate into neurons, npBAF complexes which contain ACTL6A/BAF53A and PHF10/BAF45A, are exchanged for homologous alternative ACTL6B/BAF53B and DPF1/BAF45B or DPF3/BAF45C subunits in neuron-specific complexes (nBAF). The npBAF complex is essential for the self-renewal/proliferative capacity of the multipotent neural stem cells. The nBAF complex along with CREST plays a role regulating the activity of genes essential for dendrite growth (By similarity). Plays a key role in cell-cycle control and causes cell cycle arrest in G0/G1.
SWI/SNF complex subunit SMARCC1 (SMARCC1, UniProt Q92922). Involved in transcriptional activation and repression of select genes by chromatin remodeling (alteration of DNA-nucleosome topology). May stimulate the ATPase activity of the catalytic subunit of the complex. Belongs to the neural progenitors-specific chromatin remodeling complex (npBAF complex) and the neuron-specific chromatin remodeling complex (nBAF complex). During neural development a switch from a stem/progenitor to a post-mitotic chromatin remodeling mechanism occurs as neurons exit the cell cycle and become committed to their adult state. The transition from proliferating neural stem/progenitor cells to post-mitotic neurons requires a switch in subunit composition of the npBAF and nBAF complexes. As neural progenitors exit mitosis and differentiate into neurons, npBAF complexes which contain ACTL6A/BAF53A and PHF10/BAF45A, are exchanged for homologous alternative ACTL6B/BAF53B and DPF1/BAF45B or DPF3/BAF45C subunits in neuron-specific complexes (nBAF). The npBAF complex is essential for the self-renewal/proliferative capacity of the multipotent neural stem cells. The nBAF complex along with CREST plays a role regulating the activity of genes essential for dendrite growth (By similarity).
SWI/SNF complex subunit SMARCC2 (SMARCC2, UniProt Q8TAQ2). Involved in transcriptional activation and repression of select genes by chromatin remodeling (alteration of DNA-nucleosome topology). Can stimulate the ATPase activity of the catalytic subunit of these complexes. May be required for CoREST dependent repression of neuronal specific gene promoters in non-neuronal cells. Belongs to the neural progenitors-specific chromatin remodeling complex (npBAF complex) and the neuron-specific chromatin remodeling complex (nBAF complex). During neural development a switch from a stem/progenitor to a post-mitotic chromatin remodeling mechanism occurs as neurons exit the cell cycle and become committed to their adult state. The transition from proliferating neural stem/progenitor cells to post-mitotic neurons requires a switch in subunit composition of the npBAF and nBAF complexes. As neural progenitors exit mitosis and differentiate into neurons, npBAF complexes which contain ACTL6A/BAF53A and PHF10/BAF45A, are exchanged for homologous alternative ACTL6B/BAF53B and DPF1/BAF45B or DPF3/BAF45C subunits in neuron-specific complexes (nBAF). The npBAF complex is essential for the self-renewal/proliferative capacity of the multipotent neural stem cells. The nBAF complex along with CREST plays a role regulating the activity of genes essential for dendrite growth (By similarity).
SWI/SNF-related matrix-associated actin-dependent regulator of chromatin subfamily D member 1 (SMARCD1, UniProt Q96GM5). Involved in chromatin remodeling. Belongs to the neural progenitors-specific chromatin remodeling complex (npBAF complex) and the neuron-specific chromatin remodeling complex (nBAF complex). During neural development a switch from a stem/progenitor to a post-mitotic chromatin remodeling mechanism occurs as neurons exit the cell cycle and become committed to their adult state. The transition from proliferating neural stem/progenitor cells to post-mitotic neurons requires a switch in subunit composition of the npBAF and nBAF complexes. As neural progenitors exit mitosis and differentiate into neurons, npBAF complexes which contain ACTL6A/BAF53A and PHF10/BAF45A, are exchanged for homologous alternative ACTL6B/BAF53B and DPF1/BAF45B or DPF3/BAF45C subunits in neuron-specific complexes (nBAF). The npBAF complex is essential for the self-renewal/proliferative capacity of the multipotent neural stem cells. The nBAF complex along with CREST plays a role regulating the activity of genes essential for dendrite growth (By similarity). Has a strong influence on vitamin D-mediated transcriptional activity from an enhancer vitamin D receptor element (VDRE). May be a link between mammalian SWI-SNF-like chromatin remodeling complexes and the vitamin D receptor (VDR) heterodimer. Mediates critical interactions between nuclear receptors and the BRG1/SMARCA4 chromatin-remodeling complex for transactivation.
SWI/SNF-related matrix-associated actin-dependent regulator of chromatin subfamily D member 2 (SMARCD2, UniProt Q92925). Involved in transcriptional activation and repression of select genes by chromatin remodeling (alteration of DNA-nucleosome topology).
SWI/SNF-related matrix-associated actin-dependent regulator of chromatin subfamily D member 3 (SMARCD3, UniProt Q6STE5). Plays a role in ATP dependent nucleosome remodeling by SMARCA4 containing complexes. Stimulates nuclear receptor mediated transcription. Belongs to the neural progenitors-specific chromatin remodeling complex (npBAF complex) and the neuron-specific chromatin remodeling complex (nBAF complex). During neural development a switch from a stem/progenitor to a post-mitotic chromatin remodeling mechanism occurs as neurons exit the cell cycle and become committed to their adult state. The transition from proliferating neural stem/progenitor cells to post-mitotic neurons requires a switch in subunit composition of the npBAF and nBAF complexes. As neural progenitors exit mitosis and differentiate into neurons, npBAF complexes which contain ACTL6A/BAF53A and PHF10/BAF45A, are exchanged for homologous alternative ACTL6B/BAF53B and DPF1/BAF45B or DPF3/BAF45C subunits in neuron-specific complexes (nBAF). The npBAF complex is essential for the self-renewal/proliferative capacity of the multipotent neural stem cells. The nBAF complex along with CREST plays a role regulating the activity of genes essential for dendrite growth (By similarity).
SWI/SNF-related matrix-associated actin-dependent regulator of chromatin subfamily E member 1 (SMARCE1, UniProt Q969G3). Involved in transcriptional activation and repression of select genes by chromatin remodeling (alteration of DNA-nucleosome topology). Belongs to the neural progenitors-specific chromatin remodeling complex (npBAF complex) and the neuron-specific chromatin remodeling complex (nBAF complex). During neural development a switch from a stem/progenitor to a post-mitotic chromatin remodeling mechanism occurs as neurons exit the cell cycle and become committed to their adult state. The transition from proliferating neural stem/progenitor cells to post-mitotic neurons requires a switch in subunit composition of the npBAF and nBAF complexes. As neural progenitors exit mitosis and differentiate into neurons, npBAF complexes which contain ACTL6A/BAF53A and PHF10/BAF45A, are exchanged for homologous alternative ACTL6B/BAF53B and DPF1/BAF45B or DPF3/BAF45C subunits in neuron-specific complexes (nBAF). The npBAF complex is essential for the self-renewal/proliferative capacity of the multipotent neural stem cells. The nBAF complex along with CREST plays a role regulating the activity of genes essential for dendrite growth (By similarity). Required for the coactivation of estrogen responsive promoters by Swi/Snf complexes and the SRC/p160 family of histone acetyltransferases (HATs). Also specifically interacts with the CoREST corepressor resulting in repression of neuronal specific gene promoters in non-neuronal cells.